# PR:000035365

Organism: Homo sapiens
Source: iPTMnet

Substrates (phosphorylation sites) (1):
- CENPA (centromere protein A): S7 (PRO); PMID 11756469, 14667408, 15592459
